Reaction: norfluorocurarine (MNXM1132731) + CO2 (MNXM13) + methanol (MNXM729799) = 17-dehydropreakuammicine (MNXM819155) + H2O (WATER)
Mass and charge balanced.

The same reaction in each source database:
- KEGG: 17-Dehydropreakuammicine + H2O <=> Norfluorocurarine + Methanol + CO2
- MetaCyc: dehydropreakuammicine + H2O => norfluorocurarine + CO2 + methanol
- Rhea: 17-dehydropreakuammicine + H2O = norfluorocurarine + methanol + CO2

Names: dehydropreakuammicine esterase
EC numbers: 3.1.1.123 (dehydropreakuammicine esterase)
Source identifiers: KEGG R13330, MetaCyc RXN-22114, Rhea 80899
MetaNetX MNXR193670
